Organism: Homo sapiens
Source: UniProt keyword, keyword

Members (7690):
- RAB36, RAB38, RAB39A, RAB39B, RAB3A, RAB3B, RAB3C, RAB3D, RAB40A, RAB40AL, RAB40B, RAB40C, RAB42, RAB43, RAB44, RAB4A, RAB4B, RAB5A, RAB5B, RAB5C, RAB5IF, RAB6A, RAB6B, RAB7A, RAB7B, RAB8A, RAB8B, RAB9A, RAB9B, RABAC1, RABEPK, RAC1, RAC3, RACGAP1, RACK1, RAET1E, RAET1G, RAET1L, RAF1, RALA, RALB, RALBP1, RALGPS1, RALGPS2, RAMP1, RAMP2, RAMP3, RANBP2, RANBP9, RANGRF
- RAP1A, RAP1B, RAP1BL, RAP1GAP, RAP2A, RAP2B, RAP2C, RAPGEF2, RAPGEF3, RAPGEF4, RAPGEF6, RAPH1, RAPSN, RARRES1, RARS2, RASA3, RASA4, RASA4B, RASD1, RASD2, RASGRF2, RASGRP1, RASGRP2, RASGRP4, RASL10A, RASL10B, RBM15, RBSN, RCC1L, RCC2, RCE1, RCVRN, RDH10, RDH11, RDH12, RDH13, RDH16, RDH5, RDH8, RDX, RECK, REELD1, REEP1, REEP2, REEP3, REEP4, REEP5, REEP6, RELL1, RELL2
- RELT, REM2, REN, REP15, REPS1, RER1, RET, RETREG1, RETREG2, RETREG3, RETSAT, RFFL, RFNG, RFT1, RFTN1, RFTN2, RGMA, RGMB, RGP1, RGR, RGS1, RGS14, RGS16, RGS17, RGS19, RGS2, RGS20, RGS3, RGS5, RGS6, RGS7, RGS7BP, RGS8, RGS9, RGS9BP, RGSL1, RHAG, RHBDD1, RHBDD2, RHBDD3, RHBDF1, RHBDF2, RHBDL1, RHBDL2, RHBDL3, RHBG, RHCE, RHCG, RHD, RHEB
- RHEBL1, RHEX, RHO, RHOA, RHOB, RHOC, RHOD, RHOF, RHOG, RHOH, RHOJ, RHOQ, RHOT1, RHOT2, RHOU, RHOV, RIC1, RIC3, RICTOR, RIGI, RILP, RIMBP2, RIMS1, RIMS2, RIN1, RINT1, RIPK1, RIPK2, RIPK4, RIPOR2, RIT1, RIT2, RMC1, RMDN2, RMDN3, RNASEK, RND1, RND2, RND3, RNF103, RNF112, RNF121, RNF122, RNF125, RNF128, RNF13, RNF130, RNF133, RNF139, RNF141
- RNF144A, RNF144B, RNF145, RNF148, RNF149, RNF150, RNF152, RNF167, RNF170, RNF175, RNF180, RNF182, RNF183, RNF185, RNF186, RNF19A, RNF19B, RNF215, RNF217, RNF222, RNF223, RNF225, RNF228, RNF24, RNF26, RNF32-DT, RNF34, RNF43, RNF5, RNFT1, RNFT2, ROBO1, ROBO2, ROBO3, ROCK1, ROCK2, ROM1, ROMO1, ROR1, ROR2, ROS1, RP2, RPE65, RPH3A, RPH3AL, RPN1, RPN2, RPP38-DT, RPRM, RPRML
- RPS3, RPS6KB1, RPS6KC1, RPS8, RPSA, RPSA2, RPTOR, RRAD, RRAGA, RRAGB, RRAGC, RRAGD, RRAS, RRAS2, RRBP1, RRH, RRP12, RS1, RSAD2, RSC1A1, RTBDN, RTL1, RTL8C, RTN1, RTN2, RTN3, RTN4, RTN4IP1, RTN4R, RTN4RL1, RTN4RL2, RTP1, RTP2, RTP3, RTP4, RTP5, RUBCNL, RUFY1, RUFY3, RUSC2, RUSF1, RUVBL1, RUVBL2, RXFP1, RXFP2, RXFP3, RXFP4, RXYLT1, RYK, RYR1
- RYR2, RYR3, S100A12, S100A6, S100A8, S100A9, S100P, S1PR1, S1PR2, S1PR3, S1PR4, S1PR5, SACM1L, SAG, SAMD8, SAMM50, SAPCD2, SAR1A, SAR1B, SARAF, SAYSD1, SBF2, SC5D, SCAI, SCAMP1, SCAMP2, SCAMP3, SCAMP4, SCAMP5, SCAP, SCARA3, SCARA5, SCARB1, SCARB2, SCARF1, SCARF2, SCART1, SCD, SCD5, SCEL, SCFD1, SCG3, SCGN, SCIMP, SCN10A, SCN11A, SCN1A, SCN1B, SCN2A, SCN2B
- SCN3A, SCN3B, SCN4A, SCN4B, SCN5A, SCN7A, SCN8A, SCN9A, SCNN1A, SCNN1B, SCNN1D, SCNN1G, SCO1, SCO2, SCOC, SCRIB, SCTR, SCUBE1, SCYL2, SDC1, SDC2, SDC3, SDC4, SDCBP, SDCBP2, SDF4, SDHA, SDHB, SDHC, SDHD, SDIM1, SDK1, SDK2, SDR16C5, SDR42E1, SEC11A, SEC11B, SEC11C, SEC13, SEC16A, SEC16B, SEC22A, SEC22B, SEC22C, SEC23A, SEC23B, SEC23IP, SEC24A, SEC24B, SEC24C
- SEC24D, SEC31A, SEC31B, SEC61A1, SEC61A2, SEC61B, SEC61G, SEC62, SEC63, SECTM1, SEH1L, SEL1L, SEL1L2, SEL1L3, SELE, SELENBP1, SELENOI, SELENOK, SELENON, SELENOS, SELENOT, SELL, SELP, SELPLG, SEMA4A, SEMA4B, SEMA4C, SEMA4D, SEMA4F, SEMA4G, SEMA5A, SEMA5B, SEMA6A, SEMA6B, SEMA6C, SEMA6D, SEMA7A, SENP2, SEPHS1, SEPTIN2, SEPTIN8, SERAC1, SERINC1, SERINC2, SERINC3, SERINC4, SERINC5, SERP1, SERP2, SERPINA9
- SERTM1, SERTM2, SEZ6, SEZ6L, SEZ6L2, SFT2D1, SFT2D2, SFT2D3, SFXN1, SFXN2, SFXN3, SFXN4, SFXN5, SGCA, SGCB, SGCD, SGCE, SGCG, SGCZ, SGIP1, SGK1, SGMS1, SGMS2, SGPL1, SGPP1, SGPP2, SGSM1, SH2B1, SH2B2, SH2D3C, SH3BGRL, SH3BGRL3, SH3BP4, SH3BP5, SH3GL1, SH3GL2, SH3GL3, SH3GLB1, SH3KBP1, SHANK2, SHB, SHC4, SHH, SHISA2, SHISA3, SHISA4, SHISA5, SHISA6, SHISA7, SHISA8
- SHISA9, SHISAL1, SHISAL2A, SHISAL2B, SHMT2, SHROOM2, SHROOM3, SI, SIDT1, SIDT2, SIGIRR, SIGLEC1, SIGLEC10, SIGLEC11, SIGLEC12, SIGLEC14, SIGLEC15, SIGLEC16, SIGLEC5, SIGLEC6, SIGLEC7, SIGLEC8, SIGLEC9, SIGLECL1, SIGMAR1, SIK2, SIPA1, SIPA1L3, SIRPA, SIRPB1, SIRPB2, SIRPG, SIRT2, SIT1, SKAP1, SLA2, SLAMF1, SLAMF6, SLAMF7, SLAMF8, SLAMF9, SLC10A1, SLC10A2, SLC10A3, SLC10A4, SLC10A5, SLC10A6, SLC10A7, SLC11A1, SLC11A2
- SLC12A1, SLC12A2, SLC12A3, SLC12A4, SLC12A5, SLC12A6, SLC12A7, SLC12A8, SLC12A9, SLC13A1, SLC13A2, SLC13A3, SLC13A4, SLC13A5, SLC14A1, SLC14A2, SLC15A1, SLC15A2, SLC15A3, SLC15A4, SLC15A5, SLC16A1, SLC16A10, SLC16A11, SLC16A12, SLC16A13, SLC16A14, SLC16A2, SLC16A3, SLC16A4, SLC16A5, SLC16A6, SLC16A7, SLC16A8, SLC16A9, SLC17A1, SLC17A2, SLC17A3, SLC17A4, SLC17A5, SLC17A6, SLC17A7, SLC17A8, SLC17A9, SLC18A1, SLC18A2, SLC18A3, SLC18B1, SLC19A1, SLC19A2
- SLC19A3, SLC1A1, SLC1A2, SLC1A3, SLC1A4, SLC1A5, SLC1A6, SLC1A7, SLC20A1, SLC20A2, SLC22A1, SLC22A10, SLC22A11, SLC22A12, SLC22A13, SLC22A14, SLC22A15, SLC22A16, SLC22A17, SLC22A2, SLC22A20P, SLC22A23, SLC22A24, SLC22A25, SLC22A3, SLC22A31, SLC22A4, SLC22A5, SLC22A6, SLC22A7, SLC22A8, SLC22A9, SLC23A1, SLC23A2, SLC23A3, SLC24A1, SLC24A2, SLC24A3, SLC24A4, SLC24A5, SLC25A1, SLC25A10, SLC25A11, SLC25A12, SLC25A13, SLC25A14, SLC25A15, SLC25A16, SLC25A17, SLC25A18
- SLC25A19, SLC25A2, SLC25A20, SLC25A21, SLC25A22, SLC25A23, SLC25A24, SLC25A25, SLC25A26, SLC25A27, SLC25A28, SLC25A29, SLC25A3, SLC25A30, SLC25A31, SLC25A32, SLC25A33, SLC25A34, SLC25A35, SLC25A36, SLC25A37, SLC25A38, SLC25A39, SLC25A4, SLC25A40, SLC25A41, SLC25A42, SLC25A43, SLC25A44, SLC25A45, SLC25A46, SLC25A47, SLC25A48, SLC25A5, SLC25A51, SLC25A52, SLC25A53, SLC25A6, SLC26A1, SLC26A10P, SLC26A11, SLC26A2, SLC26A3, SLC26A4, SLC26A5, SLC26A6, SLC26A7, SLC26A8, SLC26A9, SLC27A1
- SLC27A2, SLC27A3, SLC27A4, SLC27A5, SLC27A6, SLC28A1, SLC28A2, SLC28A3, SLC29A1, SLC29A2, SLC29A3, SLC29A4, SLC2A1, SLC2A10, SLC2A11, SLC2A12, SLC2A13, SLC2A14, SLC2A2, SLC2A3, SLC2A4, SLC2A5, SLC2A6, SLC2A7, SLC2A8, SLC2A9, SLC30A1, SLC30A10, SLC30A2, SLC30A3, SLC30A4, SLC30A5, SLC30A6, SLC30A7, SLC30A8, SLC30A9, SLC31A1, SLC31A2, SLC32A1, SLC33A1, SLC34A1, SLC34A2, SLC34A3, SLC35A1, SLC35A2, SLC35A3, SLC35A4, SLC35A5, SLC35B1, SLC35B2
- SLC35B3, SLC35B4, SLC35C1, SLC35C2, SLC35D1, SLC35D2, SLC35D3, SLC35E1, SLC35E2A, SLC35E2B, SLC35E3, SLC35E4, SLC35F1, SLC35F2, SLC35F3, SLC35F4, SLC35F5, SLC35F6, SLC35G1, SLC35G2, SLC35G3, SLC35G4, SLC35G5, SLC35G6, SLC36A1, SLC36A2, SLC36A3, SLC36A4, SLC37A1, SLC37A2, SLC37A3, SLC37A4, SLC38A1, SLC38A10, SLC38A11, SLC38A2, SLC38A3, SLC38A4, SLC38A5, SLC38A6, SLC38A7, SLC38A8, SLC38A9, SLC39A1, SLC39A10, SLC39A11, SLC39A12, SLC39A13, SLC39A14, SLC39A2
- SLC39A3, SLC39A4, SLC39A5, SLC39A6, SLC39A7, SLC39A8, SLC39A9, SLC3A1, SLC3A2, SLC40A1, SLC41A1, SLC41A2, SLC41A3, SLC43A1, SLC43A2, SLC43A3, SLC44A1, SLC44A2, SLC44A3, SLC44A4, SLC44A5, SLC45A1, SLC45A2, SLC45A3, SLC45A4, SLC46A1, SLC46A2, SLC46A3, SLC47A1, SLC47A2, SLC48A1, SLC49A3, SLC49A4, SLC4A1, SLC4A10, SLC4A11, SLC4A2, SLC4A3, SLC4A4, SLC4A5, SLC4A7, SLC4A8, SLC4A9, SLC50A1, SLC51A, SLC51B, SLC52A1, SLC52A2, SLC52A3, SLC5A1
- SLC5A10, SLC5A11, SLC5A12, SLC5A2, SLC5A3, SLC5A4, SLC5A5, SLC5A6, SLC5A7, SLC5A8, SLC5A9, SLC66A1, SLC66A2, SLC66A3, SLC67A1, SLC6A1, SLC6A11, SLC6A12, SLC6A13, SLC6A14, SLC6A15, SLC6A16, SLC6A17, SLC6A18, SLC6A19, SLC6A2, SLC6A20, SLC6A3, SLC6A4, SLC6A5, SLC6A6, SLC6A7, SLC6A8, SLC6A9, SLC7A1, SLC7A10, SLC7A11, SLC7A13, SLC7A14, SLC7A2, SLC7A3, SLC7A4, SLC7A5, SLC7A5P1, SLC7A5P2, SLC7A6, SLC7A7, SLC7A8, SLC7A9, SLC8A1
- SLC8A2, SLC8A3, SLC8B1, SLC9A1, SLC9A2, SLC9A3, SLC9A4, SLC9A5, SLC9A6, SLC9A7, SLC9A8, SLC9A9, SLC9B1, SLC9B1P1, SLC9B2, SLC9C1, SLC9C2, SLCO1A2, SLCO1B1, SLCO1B3, SLCO1B3-SLCO1B7, SLCO1B7, SLCO1C1, SLCO2A1, SLCO2B1, SLCO3A1, SLCO4A1, SLCO4C1, SLCO5A1, SLCO6A1, SLFN12L, SLITRK1, SLITRK2, SLITRK3, SLITRK4, SLITRK5, SLITRK6, SLMAP, SLN, SMAGP, SMAP1, SMCO1, SMCO2, SMCO3, SMCO4, SMCP, SMDT1, SMIM1, SMIM10, SMIM11
- SMIM12, SMIM13, SMIM14, SMIM15, SMIM17, SMIM18, SMIM19, SMIM2, SMIM20, SMIM21, SMIM22, SMIM23, SMIM24, SMIM26, SMIM27, SMIM28, SMIM29, SMIM3, SMIM30, SMIM31, SMIM32, SMIM33, SMIM34, SMIM35, SMIM36, SMIM38, SMIM39, SMIM40, SMIM41, SMIM42, SMIM43, SMIM44, SMIM45, SMIM46, SMIM47, SMIM5, SMIM7, SMIM8, SMIM9, SMLR1, SMO, SMPD2, SMPD3, SMPD4, SMPDL3B, SMURF1, SMURF2, SNAP23, SNAP25, SNAP29
- SNAP47, SNAP91, SNAPIN, SNCA, SNF8, SNN, SNORC, SNPH, SNTA1, SNTB1, SNTB2, SNTG2, SNX1, SNX10, SNX11, SNX12, SNX13, SNX14, SNX15, SNX16, SNX17, SNX18, SNX19, SNX2, SNX20, SNX21, SNX22, SNX24, SNX25, SNX27, SNX30, SNX33, SNX4, SNX5, SNX6, SNX7, SNX8, SNX9, SOAT1, SOAT2, SOCS7, SORBS1, SORBS2, SORCS1, SORCS2, SORCS3, SORD, SORL1, SORT1, SOX10
- SPA17, SPAAR, SPACA1, SPACA3, SPACA4, SPACA6, SPAG4, SPAG9, SPAM1, SPAST, SPATA13, SPATA18, SPATA19, SPATA25, SPATA31A1, SPATA31A3, SPATA31A5, SPATA31A6, SPATA31A7, SPATA31C1, SPATA31C2, SPATA31D1, SPATA31D3, SPATA31D4, SPATA31E1, SPATA31F1, SPATA31F3, SPATA31J1, SPATA46, SPATA9, SPCS1, SPCS2, SPCS3, SPECC1, SPEF1, SPEM1, SPEM2, SPEM3, SPG21, SPG7, SPHK1, SPHK2, SPINT1, SPINT2, SPIRE1, SPIRE2, SPN, SPNS1, SPNS2, SPNS3
- SPPL2A, SPPL2B, SPPL2C, SPPL3, SPRED1, SPRED2, SPRED3, SPRING1, SPRN, SPRY1, SPRY2, SPRY4, SPTBN1, SPTLC1, SPTLC2, SPTLC3, SPTSSA, SPTSSB, SQLE, SRC, SRD5A1, SRD5A2, SRD5A3, SREBF1, SREBF2, SRGAP2, SRI, SRL, SRPRA, SRPRB, SSMEM1, SSPN, SSR1, SSR2, SSR3, SSR4, SSTR1, SSTR2, SSTR3, SSTR4, SSTR5, ST14, ST3GAL1, ST3GAL2, ST3GAL3, ST3GAL4, ST3GAL5, ST3GAL6, ST6GAL1, ST6GAL2
- ST6GALNAC1, ST6GALNAC2, ST6GALNAC3, ST6GALNAC4, ST6GALNAC5, ST6GALNAC6, ST7, ST7L, ST8SIA1, ST8SIA2, ST8SIA3, ST8SIA4, ST8SIA5, ST8SIA6, STAB1, STAB2, STAC, STAC2, STAC3, STAM, STAM2, STAMBP, STARD10, STARD13, STARD3, STARD3NL, STBD1, STEAP1, STEAP1B, STEAP2, STEAP3, STEAP4, STEEP1, STIM1, STIM2, STIMATE, STING1, STK10, STK11, STK16, STK17B, STK24, STK32A, STK38L, STMN2, STMP1, STOM, STOML1, STOML2, STOML3
- STON1, STON2, STRA6, STRIT1, STRN, STRN3, STS, STT3A, STT3B, STUM, STX10, STX11, STX12, STX16, STX17, STX18, STX19, STX1A, STX1B, STX2, STX3, STX4, STX5, STX6, STX7, STX8, STXBP1, STXBP3, STXBP5, STXBP5L, STXBP6, STYK1, SUCNR1, SUCO, SUMO1, SUN1, SUN2, SUN3, SUN5, SURF1, SURF4, SUSD1, SUSD2, SUSD3, SUSD4, SUSD5, SUSD6, SUV39H1, SV2A, SV2B
- SV2C, SVEP1, SVIL, SVIP, SVOP, SVOPL, SWAP70, SYAP1, SYBU, SYCN, SYK, SYMPK, SYN3, SYNDIG1, SYNDIG1L, SYNE1, SYNE2, SYNE3, SYNE4, SYNGR1, SYNGR2, SYNGR3, SYNGR4, SYNJ2, SYNJ2BP, SYNPR, SYNRG, SYP, SYPL1, SYPL2, SYS1, SYT1, SYT10, SYT11, SYT12, SYT13, SYT14, SYT15, SYT17, SYT2, SYT3, SYT4, SYT5, SYT6, SYT7, SYT8, SYT9, SYTL1, SYTL2, SYTL3
- SYTL4, SYTL5, SYVN1, SZT2, TAAR1, TAAR2, TAAR3P, TAAR5, TAAR6, TAAR8, TAAR9, TAB1, TAB2, TACC1, TACR1, TACR2, TACR3, TACSTD2, TAFAZZIN, TAMALIN, TAMM41, TANGO6, TAOK2, TAOK3, TAP1, TAP2, TAPBP, TAPBPL, TAPT1, TARM1, TAS1R1, TAS1R2, TAS1R3, TAS2R1, TAS2R10, TAS2R13, TAS2R14, TAS2R16, TAS2R19, TAS2R2, TAS2R20, TAS2R3, TAS2R30, TAS2R31, TAS2R33, TAS2R36, TAS2R38, TAS2R39, TAS2R4, TAS2R40
- TAS2R41, TAS2R42, TAS2R43, TAS2R45, TAS2R46, TAS2R5, TAS2R50, TAS2R60, TAS2R7, TAS2R8, TAS2R9, TASL, TAX1BP3, TBC1D10B, TBC1D13, TBC1D20, TBC1D24, TBC1D3, TBC1D30, TBC1D3B, TBC1D3C, TBC1D3D, TBC1D3E, TBC1D3F, TBC1D3G, TBC1D3H, TBC1D3I, TBC1D3K, TBC1D3L, TBC1D5, TBC1D7, TBC1D9B, TBCD, TBXA2R, TBXAS1, TCAF1, TCAF2, TCHP, TCIRG1, TCP11, TCTA, TCTN2, TCTN3, TEC, TECPR1, TECR, TECRL, TECTA, TECTB, TEDDM1
- TEK, TEKT3, TELO2, TENM1, TENM2, TENM3, TENM4, TEPSIN, TERB1, TERB2, TESC, TESPA1, TEX101, TEX2, TEX261, TEX264, TEX28, TEX29, TEX38, TEX46, TEX50, TEX51, TFE3, TFEB, TFPI, TFR2, TFRC, TGFA, TGFBR1, TGFBR2, TGFBR3, TGFBR3L, TGM1, TGM2, TGOLN2, THBD, THEM4, THG1L, THSD1, THSD7A, THSD7B, THY1, TIAM1, TICAM2, TIE1, TIGIT, TIMD4, TIMM10, TIMM10B, TIMM13
- TIMM17A, TIMM17B, TIMM21, TIMM22, TIMM23, TIMM23B, TIMM29, TIMM44, TIMM50, TIMM8A, TIMM8B, TIMM9, TIMMDC1, TIRAP, TJAP1, TJP1, TJP2, TJP3, TLCD1, TLCD2, TLCD3A, TLCD3B, TLCD4, TLCD5, TLN1, TLN2, TLR1, TLR10, TLR2, TLR3, TLR4, TLR5, TLR6, TLR7, TLR8, TLR9, TM2D1, TM2D2, TM2D3, TM4SF1, TM4SF18, TM4SF19, TM4SF20, TM4SF4, TM4SF5, TM6SF1, TM6SF2, TM7SF2, TM7SF3, TM9SF1
- TM9SF2, TM9SF3, TM9SF4, TMBIM1, TMBIM4, TMBIM6, TMC1, TMC2, TMC3, TMC4, TMC5, TMC6, TMC7, TMC8, TMCC1, TMCC2, TMCC3, TMCO1, TMCO2, TMCO3, TMCO4, TMCO5A, TMCO5B, TMCO6, TMDD1, TMED1, TMED10, TMED2, TMED3, TMED4, TMED5, TMED6, TMED7, TMED9, TMEFF1, TMEFF2, TMEM100, TMEM101, TMEM102, TMEM104, TMEM105, TMEM106A, TMEM106B, TMEM106C, TMEM107, TMEM108, TMEM109, TMEM11, TMEM114, TMEM115
- TMEM116, TMEM117, TMEM119, TMEM120A, TMEM120B, TMEM121, TMEM123, TMEM125, TMEM126A, TMEM126B, TMEM127, TMEM128, TMEM129, TMEM130, TMEM131, TMEM131L, TMEM132A, TMEM132B, TMEM132C, TMEM132D, TMEM132E, TMEM134, TMEM135, TMEM138, TMEM139, TMEM140, TMEM141, TMEM143, TMEM144, TMEM145, TMEM147, TMEM14A, TMEM14B, TMEM14C, TMEM14DP, TMEM14EP, TMEM150A, TMEM150B, TMEM150C, TMEM151A, TMEM151B, TMEM154, TMEM156, TMEM158, TMEM160, TMEM161A, TMEM161B, TMEM163, TMEM164, TMEM165
- TMEM167A, TMEM167B, TMEM168, TMEM169, TMEM17, TMEM170A, TMEM170B, TMEM171, TMEM174, TMEM175, TMEM176A, TMEM176B, TMEM177, TMEM178A, TMEM178B, TMEM179, TMEM179B, TMEM18, TMEM181, TMEM182, TMEM183A, TMEM183BP, TMEM184A, TMEM184B, TMEM184C, TMEM185A, TMEM185B, TMEM186, TMEM187, TMEM19, TMEM190, TMEM191A, TMEM191B, TMEM191C, TMEM192, TMEM196, TMEM198, TMEM200A, TMEM200B, TMEM200C, TMEM201, TMEM202, TMEM203, TMEM204, TMEM205, TMEM207, TMEM208, TMEM209, TMEM210, TMEM212
- TMEM213, TMEM214, TMEM215, TMEM216, TMEM217, TMEM217B, TMEM218, TMEM219, TMEM220, TMEM221, TMEM222, TMEM223, TMEM225, TMEM225B, TMEM229A, TMEM229B, TMEM230, TMEM231, TMEM232, TMEM233, TMEM234, TMEM235, TMEM236, TMEM237, TMEM238, TMEM238L, TMEM239, TMEM240, TMEM241, TMEM242, TMEM243, TMEM244, TMEM245, TMEM247, TMEM248, TMEM249, TMEM25, TMEM250, TMEM252, TMEM253, TMEM254, TMEM255A, TMEM255B, TMEM256, TMEM258, TMEM259, TMEM26, TMEM260, TMEM262, TMEM263
- TMEM265, TMEM266, TMEM267, TMEM268, TMEM269, TMEM270, TMEM271, TMEM272, TMEM273, TMEM275, TMEM276, TMEM278, TMEM30A, TMEM30B, TMEM30CP, TMEM31, TMEM33, TMEM35A, TMEM35B, TMEM37, TMEM38A, TMEM38B, TMEM39A, TMEM39B, TMEM40, TMEM41A, TMEM41B, TMEM42, TMEM43, TMEM44, TMEM45A, TMEM45B, TMEM47, TMEM50A, TMEM50B, TMEM51, TMEM52, TMEM52B, TMEM53, TMEM54, TMEM59, TMEM59L, TMEM60, TMEM61, TMEM62, TMEM63A, TMEM63B, TMEM63C, TMEM64, TMEM65
- TMEM67, TMEM68, TMEM69, TMEM70, TMEM71, TMEM72, TMEM74, TMEM74B, TMEM78, TMEM79, TMEM80, TMEM81, TMEM82, TMEM86A, TMEM86B, TMEM87A, TMEM87B, TMEM88, TMEM89, TMEM8B, TMEM9, TMEM91, TMEM92, TMEM94, TMEM95, TMEM97, TMEM98, TMEM9B, TMF1, TMIE, TMIGD1, TMIGD2, TMIGD3, TMPO, TMPPE, TMPRSS11A, TMPRSS11B, TMPRSS11D, TMPRSS11E, TMPRSS11F, TMPRSS12, TMPRSS13, TMPRSS15, TMPRSS2, TMPRSS3, TMPRSS4, TMPRSS5, TMPRSS6, TMPRSS7, TMPRSS9
- TMT1A, TMT1B, TMTC1, TMTC2, TMTC3, TMTC4, TMUB1, TMUB2, TMX1, TMX2, TMX3, TMX4, TNF, TNFAIP8L3, TNFRSF10A, TNFRSF10B, TNFRSF10C, TNFRSF10D, TNFRSF11A, TNFRSF12A, TNFRSF13B, TNFRSF13C, TNFRSF14, TNFRSF17, TNFRSF18, TNFRSF19, TNFRSF1A, TNFRSF1B, TNFRSF21, TNFRSF25, TNFRSF4, TNFRSF8, TNFRSF9, TNFSF10, TNFSF11, TNFSF12, TNFSF13B, TNFSF14, TNFSF15, TNFSF18, TNFSF4, TNFSF8, TNFSF9, TNK1, TNK2, TNKS, TNKS2, TNMD, TNS2, TOM1
- TOM1L1, TOMM20, TOMM20L, TOMM22, TOMM34, TOMM40, TOMM40L, TOMM5, TOMM6, TOMM7, TOMM70, TOMT, TOR1A, TOR1AIP1, TOR1AIP2, TOR1B, TOR4A, TP53I11, TP53I13, TPBG, TPBGL, TPCN1, TPCN2, TPO, TPR, TPRA1, TPRG1L, TPSG1, TPST1, TPST2, TPTE, TPTE2, TRA, TRABD2A, TRABD2B, TRAC, TRAF3IP3, TRAF4, TRAJ3, TRAJ31, TRAJ42, TRAK1, TRAM1, TRAM1L1, TRAM2, TRAP1, TRAPPC4, TRARG1, TRAT1, TRAV1-1
- TRAV1-2, TRAV10, TRAV12-1, TRAV12-2, TRAV12-3, TRAV13-1, TRAV13-2, TRAV14DV4, TRAV16, TRAV17, TRAV18, TRAV19, TRAV2, TRAV20, TRAV21, TRAV22, TRAV23DV6, TRAV24, TRAV25, TRAV26-1, TRAV26-2, TRAV27, TRAV29DV5, TRAV3, TRAV30, TRAV34, TRAV35, TRAV36DV7, TRAV38-1, TRAV38-2DV8, TRAV39, TRAV4, TRAV40, TRAV41, TRAV5, TRAV6, TRAV7, TRAV8-1, TRAV8-2, TRAV8-3, TRAV8-4, TRAV8-6, TRAV9-1, TRAV9-2, TRB, TRBC1, TRBC2, TRBD1, TRBJ1-1, TRBJ1-2
- TRBJ1-3, TRBJ1-4, TRBJ1-5, TRBJ1-6, TRBJ2-1, TRBJ2-2, TRBJ2-3, TRBJ2-4, TRBJ2-5, TRBJ2-6, TRBJ2-7, TRBV10-1, TRBV10-2, TRBV10-3, TRBV11-1, TRBV11-2, TRBV11-3, TRBV12-3, TRBV12-4, TRBV12-5, TRBV13, TRBV14, TRBV16, TRBV17, TRBV18, TRBV19, TRBV2, TRBV20-1, TRBV23-1, TRBV24-1, TRBV25-1, TRBV27, TRBV28, TRBV29-1, TRBV3-1, TRBV30, TRBV4-1, TRBV4-2, TRBV4-3, TRBV5-1, TRBV5-3, TRBV5-4, TRBV5-5, TRBV5-6, TRBV5-7, TRBV5-8, TRBV6-1, TRBV6-2, TRBV6-3, TRBV6-4
- TRBV6-5, TRBV6-6, TRBV6-7, TRBV6-8, TRBV6-9, TRBV7-1, TRBV7-2, TRBV7-3, TRBV7-4, TRBV7-6, TRBV7-7, TRBV7-8, TRBV7-9, TRBV9, TRDC, TRDD1, TRDJ1, TRDN, TRDV1, TRDV2, TRDV3, TREH, TREM1, TREM2, TREML1, TREML2, TREX1, TRGC1, TRGC2, TRGJ1, TRGV1, TRGV10, TRGV11, TRGV2, TRGV3, TRGV4, TRGV5, TRGV8, TRGV9, TRHDE, TRHR, TRIL, TRIM13, TRIM14, TRIM23, TRIM37, TRIM59, TRIM72, TRIP10, TRIP11
- TRIQK, TRPA1, TRPC1, TRPC3, TRPC4, TRPC5, TRPC6, TRPC7, TRPM1, TRPM2, TRPM3, TRPM4, TRPM5, TRPM6, TRPM7, TRPM8, TRPV1, TRPV2, TRPV3, TRPV4, TRPV5, TRPV6, TSBP1, TSC1, TSC2, TSC22D1, TSG101, TSHR, TSNARE1, TSPAN1, TSPAN10, TSPAN11, TSPAN12, TSPAN13, TSPAN14, TSPAN15, TSPAN16, TSPAN17, TSPAN18, TSPAN19, TSPAN2, TSPAN3, TSPAN31, TSPAN32, TSPAN33, TSPAN4, TSPAN5, TSPAN6, TSPAN7, TSPAN8
- TSPAN9, TSPO, TSPO2, TTC17, TTC19, TTC7A, TTC7B, TTC8, TTMP, TTTY13, TTYH1, TTYH2, TTYH3, TUB, TUG1, TULP1, TULP3, TUNAR, TUSC3, TVP23A, TVP23B, TVP23C, TWNK, TXK, TXLNG, TXNDC11, TXNDC15, TYMS, TYR, TYRO3, TYROBP, TYRP1, UBA5, UBAC2, UBB, UBC, UBE2B, UBE2D3, UBE2J1, UBE2J2, UBIAD1, UBL3, UBQLN1, UBQLN2, UBR3, UBXN4, UBXN6, UBXN8, UCHL1, UCP1
- UCP2, UCP3, UFL1, UGCG, UGT1A1, UGT1A10, UGT1A3, UGT1A4, UGT1A5, UGT1A6, UGT1A7, UGT1A8, UGT1A9, UGT2A1, UGT2A2, UGT2A3, UGT2B10, UGT2B11, UGT2B15, UGT2B17, UGT2B28, UGT2B4, UGT2B7, UGT3A1, UGT3A2, UGT8, ULBP1, ULBP2, ULBP3, ULK2, UMOD, UMODL1, UNC13A, UNC13B, UNC13C, UNC13D, UNC50, UNC5A, UNC5B, UNC5C, UNC5CL, UNC5D, UNC79, UNC80, UNC93A, UNC93B1, UPK1A, UPK1B, UPK2, UPK3A
- UPK3B, UPK3BL1, UPK3BL2, UQCC1, UQCC2, UQCC3, UQCC4, UQCC5, UQCC6, UQCR10, UQCR11, UQCRB, UQCRC1, UQCRC2, UQCRFS1, UQCRFS1P1, UQCRH, UQCRHL, UQCRQ, USE1, USH1G, USH2A, USO1, USP12, USP14, USP19, USP2, USP30, USP32, USP6, USP8, UST, UTRN, UTS2R, UXS1, VAC14, VAMP1, VAMP2, VAMP3, VAMP4, VAMP5, VAMP7, VAMP8, VANGL1, VANGL2, VAPA, VAPB, VASN, VASP, VAT1
- VCAM1, VCL, VDAC1, VDAC2, VDAC3, VEPH1, VEZT, VHL, VIM, VIPR1, VIPR2, VKORC1, VKORC1L1, VLDLR, VMA12, VMA21, VMP1, VN1R1, VN1R17P, VN1R2, VN1R3, VN1R4, VN1R5, VNN1, VNN2, VOPP1, VPS11, VPS13A, VPS13B, VPS13C, VPS16, VPS18, VPS25, VPS26A, VPS26B, VPS28, VPS29, VPS33A, VPS33B, VPS35, VPS35L, VPS36, VPS37A, VPS37B, VPS37C, VPS37D, VPS39, VPS41, VPS45, VPS4A
- VPS4B, VPS50, VPS52, VPS53, VPS54, VRK2, VSIG1, VSIG10, VSIG10L, VSIG10L2, VSIG2, VSIG4, VSIG8, VSIR, VSTM1, VSTM2B, VSTM4, VSTM5, VTA1, VTCN1, VTI1A, VTI1B, VXN, WASF2, WASH2P, WASH3P, WASH4P, WASH6P, WASHC1, WASHC2A, WASHC2C, WBP1L, WDFY3, WDPCP, WDR24, WDR44, WDR54, WDR59, WDR81, WDR83OS, WDR91, WFS1, WHAMM, WIPI1, WIPI2, WLS, WNK2, WSCD1, WSCD2, WWC1
- WWP1, WWTR1, XBP1, XCR1, XG, XK, XKR3, XKR4, XKR5, XKR6, XKR7, XKR8, XKR9, XKRX, XKRY, XPNPEP2, XPR1, XXYLT1, XYLT1, XYLT2, YAP1, YES1, YIF1A, YIF1B, YIPF1, YIPF2, YIPF3, YIPF4, YIPF5, YIPF6, YIPF7, YKT6, YME1L1, YRDC, YWHAB, YWHAH-AS1, ZACN, ZAN, ZAP70, ZBED3, ZC3H12A, ZC4H2, ZDHHC1, ZDHHC11, ZDHHC11B, ZDHHC12, ZDHHC13, ZDHHC14, ZDHHC15, ZDHHC16
- ZDHHC17, ZDHHC18, ZDHHC19, ZDHHC2, ZDHHC20, ZDHHC21, ZDHHC22, ZDHHC23, ZDHHC24, ZDHHC3, ZDHHC4, ZDHHC5, ZDHHC6, ZDHHC7, ZDHHC8, ZDHHC9, ZFAND2B, ZFPL1, ZFYVE16, ZFYVE27, ZFYVE28, ZFYVE9, ZG16B, ZMPSTE24, ZMYND10, ZMYND19, ZNF354C, ZNF593OS, ZNFX1, ZNRF1, ZNRF2, ZNRF3, ZNRF4, ZP1, ZP2, ZP3, ZP4, ZPBP, ZPLD1, ZW10

Category: Membrane (part 3 of 3)